lipoprotein lipase
EC 3.1.1.34
Class: Hydrolases > Acting on ester bonds > Carboxylic-ester hydrolases
Systematic name: triacylglycerol acylhydrolase (lipoprotein-dependent)
Also called: clearing factor lipase; diacylglycerol lipase; postheparin esterase; diglyceride lipase; postheparin lipase; diacylglycerol hydrolase; lipemia-clearing factor; hepatic triacylglycerol lipase; LIPC (gene name); LPL (gene name); triacylglycero-protein acylhydrolase

## Reaction
  triacylglycerol + H2O = diacylglycerol + a carboxylate

## Reactions in KEGG
  Triacylglycerol + H2O <=> Diacylglycerol + Carboxylate (R01369)
  Glycerol + Fatty acid <=> Triacylglycerol (R01350)

## Substrates
  triacylglycerol; H2O

## Products
  diacylglycerol; carboxylate

## Pathways
  Glycerolipid metabolism (map00561)

## Comment
  Hydrolyses triacylglycerols and diacylglycerol in chylomicrons and low-density lipoprotein particles. Human protein purified from post-heparin plasma (LPL) shows no activity against triglyceride in the absence of added lipoprotein. The principal reaction sequence of that enzyme is triglyceride -> 1,2-diglyceride -> 2-monoglyceride. The hepatic enzyme (LIPC) also hydrolyses triglycerides and phospholipids present in circulating plasma lipoproteins.

## Orthologs
  lipoprotein lipase (LPL, K01059): human LPL

## History
  EC 3.1.1.34 created 1972, modified 1976

## References
  Egelrud T and Olivecrona T. Purified bovine milk (lipoprotein) lipase: activity against lipid substrates in the absence of exogenous serum factors. Biochim Biophys Acta 306:115-27 (1973) PMID:4703566
  Fielding CJ. Human lipoprotein lipase. I. Purification and substrate specificity. Biochim Biophys Acta 206:109-17 (1970) PMID:5441398
  Greten H et al. Hydrolysis of diglyceride and glyceryl monoester diethers with "lipoprotein lipase". Biochim Biophys Acta 210:39-45 (1970) PMID:5466051
  Morley N and Kuksis A. Positional specificity of lipoprotein lipase. J Biol Chem 247:6389-93 (1972) PMID:5076762
  Nilsson-Ehle P et al. Purified human lipoprotein lipase: positional specificity. Biochim Biophys Acta 248:114-20 (1971) PMID:5168777
  Santamarina-Fojo S et al. Hepatic lipase, lipoprotein metabolism, and atherogenesis. Arterioscler Thromb Vasc Biol 24:1750-4 (2004) PMID:15284087
